Organisms with evidence: Escherichia coli K-12 substr. MG1655
Source: MetaCyc
The source copy stores no step order; order and directions below are inferred from shared metabolites.

Reactions in order:
1. α-L-rhamnopyranose => β-L-rhamnopyranose (EC 5.1.3.32)
   enzyme: L-rhamnose mutarotase [Rhizobium leguminosarum], encoded by rhaU (Q7BSH1)
   enzyme: L-rhamnose mutarotase [Escherichia coli], encoded by rhaM (b3901); located in cytosol
2. β-L-rhamnopyranose <=> keto-L-rhamnulose (EC 5.3.1.14)
   enzyme: L-rhamnose isomerase [Escherichia coli], encoded by rhaA (b3903); cofactors: Mn2+; inhibited by EDTA, p-chloromercuribenzoate, L-rhamnitol; located in cytosol
3. keto-L-rhamnulose => L-rhamnulofuranose (spontaneous)
4. L-rhamnulofuranose + ATP => H+ + L-rhamnulose 1-phosphate + ADP (EC 2.7.1.5)
   enzyme: rhamnulokinase [Rhizobium leguminosarum], encoded by rhaK (Q7BSH0)
   enzyme: rhamnulokinase [Escherichia coli], encoded by rhaB (b3904); cofactors: Mg2+; located in cytosol
5. L-rhamnulose 1-phosphate <=> (S)-lactaldehyde + glycerone phosphate (EC 4.1.2.19)
   enzyme: L-rhamnulose 1-phosphate aldolase [Bacillus subtilis], encoded by rhaEW (BSU31220)
   enzyme: rhamnulose-1-phosphate aldolase [Escherichia coli], encoded by rhaD (b3902); cofactors: Zn2+, K+; inhibited by Hg2+, Li+ (competitive), p-mercuribenzoate, o-phenanthroline (competitive), EDTA, L-rhamnitol 1-phosphate (competitive), 2,2'-dipyridyl, 8-hydroxyquinoline-5-sulfonic acid; located in cytosol
   enzyme: rhamnulose-1-phosphate aldolase [Chloroflexus aurantiacus J-10-fl], encoded by rhaEW (A9WGG0)
6. β-L-fucopyranose <=> α-L-fucopyranose (EC 5.1.3.29; spontaneous)
   enzyme: L-fucose mutarotase [Escherichia coli], encoded by fucU (b2804); located in cytosol
7. α-L-fucopyranose <=> L-fuculose (EC 5.3.1.25)
   enzyme: L-fucose isomerase [Escherichia coli], encoded by fucI (b2802); cofactors: Mn2+; inhibited by Cd2+; located in cytosol
   enzyme: L-fucose isomerase, gene not recorded (protein L-fucose isomerase monomer); activated by Mn2+ (allosteric), Co2+ (allosteric); inhibited by Cd2+, galactitol, ribitol, L-arabinitol
   enzyme: L-fucose isomerase [Escherichia coli], encoded by fucI
8. L-fuculose + ATP => H+ + L-fuculose 1-phosphate + ADP (EC 2.7.1.51)
   enzyme: L-fuculokinase [Escherichia coli], encoded by fucK (b2803); cofactors: Mg2+; located in cytosol
9. L-fuculose 1-phosphate => (S)-lactaldehyde + glycerone phosphate (EC 4.1.2.17)
   enzyme: L-fuculose-1-phosphate aldolase [Methanocaldococcus jannaschii], encoded by MJ1418
   enzyme: L-fuculose-phosphate aldolase [Escherichia coli], encoded by fucA (b2800); cofactors: Zn2+; inhibited by phosphoglycolohydroxamate (competitive); located in cytosol
10. (S)-lactaldehyde + NAD+ + H2O => (S)-lactate + NADH + 2 H+ (EC 1.2.1.22)
   enzyme: L-lactaldehyde dehydrogenase [Chloroflexus aurantiacus J-10-fl], encoded by rhaEW (A9WGG0)
   enzyme: lactaldehyde dehydrogenase [Bacillus subtilis], encoded by rhaEW (BSU31220)
   enzyme: NAD+ L-lactaldehyde dehydrogenase [Scheffersomyces stipitis], encoded by LADH (A3LNE3)
   enzyme: L-lactaldehyde dehydrogenase, gene not recorded
   enzyme: lactaldehyde dehydrogenase [Escherichia coli], encoded by aldA (b1415); activated by a sulfhydryl group; inhibited by (S)-lactaldehyde, iodoacetate, Cu2+, NADH; located in cytosol
   enzyme: lactaldehyde dehydrogenase [Methanocaldococcus jannaschii], encoded by MJ1411; inhibited by iodoacetamide, N-ethylmaleimide
   enzyme: L-lactaldehyde dehydrogenase [Azotobacter vinelandii DJ], encoded by ladh (C1DMY3)
   follows step 5
11. an electron-transfer quinone [out] + (S)-lactate => an electron-transfer quinol [out] + pyruvate (EC 1.1.5.M6)
   enzyme: L-lactate dehydrogenase [Escherichia coli], encoded by lldD (b3605); cofactors: FMN; activated by a phospholipid; inhibited by 2-hydroxy-3-butynoate; located in inner membrane (sensu Gram-negative Bacteria)
12. (S)-lactaldehyde + NADH + H+ <=> (S)-propane-1,2-diol + NAD+ (EC 1.1.1.77)
   enzyme: L-lactaldehyde reductase [Salmonella enterica], encoded by rhaZ (Q8ZKS2)
   enzyme: L-1,2-propanediol oxidoreductase [Escherichia coli], encoded by fucO (b2799); cofactors: Fe2+; inhibited by pyridine 3-aldehyde adenine dinucleotide, Zn2+, 3-acetyl pyridine adenine dinucleotide, (S)-propane-1,2-diol; located in cytosol
   follows step 9, 5

Genes (19): rhaU, rhaM, rhaA, rhaK, rhaB, rhaEW, rhaD, fucU, fucI, fucK, MJ1418, fucA, LADH, aldA, MJ1411, ladh, lldD, rhaZ, fucO

The pathway described above is: superpathway of fucose and rhamnose degradation

Identifier: FUC-RHAMCAT-PWY
Synonyms: fucose and rhamnose catabolism
Sub-pathways: L-lactaldehyde degradation (anaerobic); L-lactaldehyde degradation (aerobic); L-fucose degradation I; L-rhamnose degradation I
Linked pathways: glycerone phosphate -> glycolysis I (from glucose 6-phosphate)
Expected taxonomic range: Bacteria
Key reactions: L-fucose isomerase; L-rhamnose isomerase

Summary:
In Escherichia coli, L-fucose and L-rhamnose are metabolized through parallel pathways. The pathways converge after their corresponding aldolase reactions yielding the same products: dihydroxyacetone phosphate (which enters central metabolism directly via the glycolysis pathway) and (S)-lactaldehyde. Under aerobic conditions, (S)-lactaldehyde is oxidized in two steps to pyruvate, thereby channeling all the carbons from fucose or rhamnose into central metabolic pathways. Under anaerobic conditions, (S)-lactaldehyde is reduced to (S)-propane-1,2-diol, which is secreted into the environment.

Review: Mayer, C. and W. Boos, Hexose/Pentose and Hexitol/Pentitol Metabolism, EcoSal Module 3.4.1 [ECOSAL].
